Regulon: YrkD regulon
Organism: Bacillus subtilis subsp. subtilis str. 168
Source: RegPrecise 3
Regulator type: Transcription factor
Regulation mode: repressor
Size: 6 genes in 2 operons
Method: comparative genomics reconstruction; positions are relative to the first gene's start codon
Biological process: Multidrug resistance
Regulator family: CsoR
Regulator locus tag: BSU26550
Regulog: YrkD - Bacillales

Regulated operons:
- yrkD. Site: ATACCtaTggGGGTAT at -508 (score 5.4). Genes: yrkD (BSU26550): Transcriptional regulator, RcnR family.
- yrkE-yrkF-yrkH-yrkI-yrkJ. Sites: ATACCCCCTATGGTAT at -101 (score 4.6); ATACCCGCAGGGGTAA at -34 (score 5.2). Genes: yrkE (BSU26540): Putative sulfur reduction protein; yrkF (BSU26530): Rhodanese-like domain protein; yrkH (BSU26510): Zn-dependent hydroxyacylglutathione hydrolase / Rhodanese-like domain protein; yrkI (BSU26500): Rhodanese-like domain protein; yrkJ (BSU26490): Predicted permease.
